PPP1CB (protein phosphatase 1, catalytic subunit, beta isozyme)
Signalling relations curated in SPIKE. Organism: Homo sapiens.

Member of: PP1 (complex); MLC phosphatase (complex)
Downstream: PPP1CB activates (+) TRIM28 by dephosphorylation [Li 2010, PMID 20424263]
Interacts with: PPP1R11 (Y2H) [PMID 17145710, 17353931]; CDKN2A (Y2H) [PMID 17145710]; BCL2 (Y2H) [PMID 17145710]; PPP1R12A (Y2H) [PMID 17145710, 17353931]; PPP1R12B (IP) [PMID 16189514]; CCND3 (Y2H) [PMID 17145710]; ZFYVE9 (IP) [PMID 15231748, 16189514]; RIPK3 (Y2H) [PMID 14743216, 17145710]; MAX (Y2H) [PMID 17145710]; CDC34 (Y2H) [PMID 17145710]; PTK2 (IP) [PMID 16189514]; CCND1 (Y2H) [PMID 17145710]; PPP1R12C (IP) [PMID 16189514]; PPP1R8 (Y2H) [PMID 17145710, 17353931]; PPP1R7 (Y2H) [PMID 17145710, 17353931]; PPP1R2 (Y2H) [PMID 17145710, 17353931]; TMEM33 (Y2H) [PMID 17145710, 17353931]; SH2D4A (Y2H) [PMID 17145710, 17353931]; GRB2 (Y2H) [PMID 17145710]; IKBKG (Y2H) [PMID 14743216, 17145710]